MNXR131153: 4-hydroxyacetophenone monooxygenase

Reaction: (2-hydroxyphenyl)acetate (MNXM2160) + NADP(+) (MNXM5) + H2O (WATER) = O2 (MNXM735438) + NADPH (MNXM738702) + 2-hydroxyacetophenone (MNXM9838)
Mass and charge balanced.
Compounds:
- (2-hydroxyphenyl)acetate (MNXM2160; chebi:62423), C8H7O3, charge -1, SMILES O=C([O-])CC1=CC=CC=C1O
- NADP(+) (MNXM5; chebi:58349), C21H25N7O17P3, charge -3, SMILES NC(=O)C1=CC=C[N+]([C@@H]2O[C@H](COP(=O)([O-])OP(=O)([O-])OC[C@H]3O[C@@H](N4C=NC5=C4N=CN=C5N)[C@H](OP(=O)([O-])[O-])[C@@H]3O)[C@@H](O)[C@H]2O)=C1
- H2O (WATER; mnx:WATER), H2O, charge 0, SMILES [H]O[H]
- O2 (MNXM735438; chebi:15379), O2, charge 0, SMILES O=O
- NADPH (MNXM738702; chebi:57783), C21H26N7O17P3, charge -4, SMILES NC(=O)C1=CN([C@@H]2O[C@H](COP(=O)([O-])OP(=O)([O-])OC[C@H]3O[C@@H](N4C=NC5=C4N=CN=C5N)[C@H](OP(=O)([O-])[O-])[C@@H]3O)[C@@H](O)[C@H]2O)C=CC1
- 2-hydroxyacetophenone (MNXM9838; chebi:28341), C8H8O2, charge 0, SMILES O=C(CO)C1=CC=CC=C1
EC numbers: 1.14.13.84 (4-hydroxyacetophenone monooxygenase)

The same reaction in each source database:
- SABIO-RK 12203: H+ + NADPH + O2 + 2-Hydroxyacetophenone = H2O + NADP+ + 2-Hydroxyphenylacetate
